MNXR151673: Cytochrome c oxidase He 2

Reaction: 8 PMF (MNXM01) [side 1] + 4 Ferricytochrome c C42H50FeN8O6S2 (MNXM731968) [side 2] + 2 H2O (WATER) [side 2] = 8 PMF (MNXM01) [side 2] + 4 Ferrocytochrome c C42H50FeN8O6S2 (MNXM731970) [side 2] + O2 (MNXM735438) [side 2]
Not balanced or not checked. Transport between compartments.
Compounds:
- PMF (MNXM01; mnx:PMF), H, charge 1, SMILES [H+]
- Ferricytochrome c C42H50FeN8O6S2 (MNXM731968; biggM:ficytcc)
- H2O (WATER; mnx:WATER), H2O, charge 0, SMILES [H]O[H]
- Ferrocytochrome c C42H50FeN8O6S2 (MNXM731970; biggM:focytcc)
- O2 (MNXM735438; chebi:15379), O2, charge 0, SMILES O=O
EC numbers: 1.9.3.1 (Transferred entry: 7.1.1.9)

The same reaction in each source database:
- BiGG CYOO3 (Cytochrome c oxidase He 2): H2O H2O [cytosol] + 4 H+ [extracellular] + 2 Ferricytochrome c C42H50FeN8O6S2 [cytosol] = 6 H+ [cytosol] + 0.5 O2 O2 [cytosol] + 2 Ferrocytochrome c C42H50FeN8O6S2 [cytosol]
